Lipopolysaccharide Biosynthesis / Recycling in an organism that the file does not name
Subsystem of Published model iMP429_fixed, a genome-scale metabolic model of an organism that the file does not name. It holds 1 reaction and 1 gene.
The model file names no subsystems; reactions are grouped by the subsystem or pathway that their identifiers have in BiGG, VMH, KEGG or MetaCyc, so a group may be only a fragment of its pathway.

reaction | equation | compartment | EC | gene rule | PMID
USHD: UDP sugar hydrolase | H2O + UDP-2,3-bis(3-hydroxytetradecanoyl)glucosamine -> 2 H+ + 2,3-Bis(3-hydroxytetradecanoyl)-beta-D-glucosaminyl 1-phosphate + UMP | cytosol | 3.6.1.54 | stu0979 | -